mpl (ZFIN:ZDB-GENE-060421-1)
GO-CAM causal activity model. Organism: Danio rerio.

Annotated activities:
- mpl acts causally upstream of or within thrombocyte differentiation [mutant phenotype: PMID 27811851]